One subsystem of iECO111_1330, a genome-scale metabolic model of Escherichia coli O111:H- str. 11128: 19 reactions and 19 genes.

1. Aspartate kinase, EC 2.7.2.4
   L-Aspartate + ATP <-> 4-Phospho-L-aspartate + ADP  (cytosol)
   Genes: thrA or metL or lysC
   Rhea 23779, 23777; KEGG R00480; MetaNetX MNXR96085

2. Aspartate-semialdehyde dehydrogenase, EC 1.2.1.11
   L-Aspartate 4-semialdehyde + NADP+ + Phosphate <-> 4-Phospho-L-aspartate + H+ + NADPH  (cytosol)
   Genes: asd
   Rhea 24285, 24284; KEGG R02291; MetaNetX MNXR96039

3. L-allo-threonine dehydrogenase, EC 1.1.1.381
   L-Allo-threonine + NADP+ <-> L-2-Amino-3-oxobutanoate + H+ + NADPH  (cytosol)
   Genes: ydfG
   Rhea 30057, 30058; KEGG R10851; MetaNetX MNXR96121

4. L-2-amino-3-oxobutanoate decarboxylation (spontaneous), EC 1.1.1.381
   L-2-Amino-3-oxobutanoate + H+ -> Aminoacetone + CO2  (cytosol)
   Genes: none (spontaneous)
   Rhea 25654, 25655; KEGG R03758; MetaNetX MNXR95851

5. Aminopropanol dehydrogenase reversible, EC 2.3.1.37, 1.1.1.75
   Aminoacetone + H+ + NADH <-> 1-Aminopropan-2-ol + NAD+  (cytosol)
   Genes: gldA
   Rhea 16520, 16519; KEGG R03759; MetaNetX MNXR95894

6. Homoserine dehydrogenase (NADPH), EC 1.1.1.3
   L-Homoserine + NADP+ <-> L-Aspartate 4-semialdehyde + H+ + NADPH  (cytosol)
   Genes: metL or thrA
   Rhea 15761, 15764; KEGG R01775; MetaNetX MNXR100734

7. Dihydrodipicolinate synthase
   L-Aspartate 4-semialdehyde + Pyruvate -> 2,3-Dihydrodipicolinate + 2 H2O + H+  (cytosol)
   Genes: dapA
   Rhea 14846, 14848; MetaNetX MNXR125801

8. Dihydrodipicolinate reductase (NADPH), EC 1.3.1.26
   2,3-Dihydrodipicolinate + H+ + NADPH -> NADP+ + 2,3,4,5-Tetrahydrodipicolinate  (cytosol)
   Genes: dapB
   MetaNetX MNXR134418

9. Tetrahydrodipicolinate succinylase, EC 2.3.1.117
   H2O + Succinyl-CoA + 2,3,4,5-Tetrahydrodipicolinate -> CoA + N-Succinyl-2-L-amino-6-oxoheptanedioate  (cytosol)
   Genes: dapD
   Rhea 17325, 17327; KEGG R04365; MetaNetX MNXR104806

10. Succinyldiaminopimelate transaminase, EC 2.6.1.17
   2-Oxoglutarate + N-Succinyl-LL-2,6-diaminoheptanedioate <-> L-Glutamate + N-Succinyl-2-L-amino-6-oxoheptanedioate  (cytosol)
   Genes: argD
   Rhea 11960, 11961; KEGG R04475; MetaNetX MNXR104301

11. Homoserine kinase, EC 2.7.1.39
   ATP + L-Homoserine -> ADP + H+ + O-Phospho-L-homoserine  (cytosol)
   Genes: thrB
   Rhea 13985, 13987; KEGG R01771; MetaNetX MNXR100737

12. Threonine synthase, EC 4.2.3.1
   H2O + O-Phospho-L-homoserine -> Phosphate + L-Threonine  (cytosol)
   Genes: thrC
   Rhea 10842, 10841; KEGG R01466; MetaNetX MNXR104846

13. Threonine aldolase, EC 4.1.2.5, 4.1.2.48
   L-Threonine -> Acetaldehyde + Glycine  (cytosol)
   Genes: glyA or ltaE
   Rhea 19625, 19626; KEGG R00751; MetaNetX MNXR104833

14. Phospho-L-threonine phosphatase (periplasmic), EC 3.1.3
   H2O + L-Threonine O-3-phosphate -> Phosphate + L-Threonine  (periplasm)
   Genes: aphA
   Rhea 30582, 30580; MetaNetX MNXR103332

15. Succinyl-diaminopimelate desuccinylase, EC 3.5.1.18
   H2O + N-Succinyl-LL-2,6-diaminoheptanedioate -> LL-2,6-Diaminoheptanedioate + Succinate  (cytosol)
   Genes: dapE
   Rhea 22611, 22608; KEGG R02734; MetaNetX MNXR104300

16. Diaminopimelate epimerase, EC 5.1.1.7
   LL-2,6-Diaminoheptanedioate <-> Meso-2,6-Diaminoheptanedioate  (cytosol)
   Genes: dapF
   Rhea 15396, 15395; KEGG R02735; MetaNetX MNXR97143

17. Diaminopimelate decarboxylase, EC 4.1.1.20
   Meso-2,6-Diaminoheptanedioate + H+ -> CO2 + L-Lysine  (cytosol)
   Genes: lysA
   Rhea 15101, 15104; KEGG R00451; MetaNetX MNXR97141

18. Lysine decarboxylase, EC 4.1.1.18
   H+ + L-Lysine -> 1,5-Diaminopentane + CO2  (cytosol)
   Genes: ldcC
   Rhea 22353, 22354; KEGG R00462; MetaNetX MNXR101256

19. L-allo-Threonine Aldolase
   L-Allo-threonine -> Acetaldehyde + Glycine  (cytosol)
   Genes: glyA or ltaE

Genes: gldA, asd, thrA, metL, lysC, lysA, dapF, ydfG, dapB, dapA, thrB, ldcC, aphA, dapE, argD, dapD, glyA, ltaE, thrC

Subsystem: Threonine and Lysine Metabolism